Regulon: vapB40 regulon
Organism: Mycobacterium tuberculosis H37Rv
Source: CoryneRegNet 7
Regulator gene: Rv2595, antitoxin VapB40

Activated targets (1):
Operon starting at Rv2592c
  - vapB40 (Rv2595), antitoxin VapB40: experimental (Minch et al. 2015), PMID 25581030
